RPL23A: innate immunity interactions
Curated in InnateDB. Organism: Homo sapiens.

RNF2 (RING1B) physically associates with RPL23A (physical association). anti bait coimmunoprecipitation, epithelial cell, prostate gland, PMID 24457600